Bifunctional enzyme IspD/IspF (gene ISPDF, UniProt A7ZCQ2, HMDBP12251)

Organism: Campylobacter concisus 13826
EC: 2.7.7.60, 4.6.1.12
Specific function: Bifunctional enzyme that catalyzes the formation of 4-diphosphocytidyl-2-C-methyl-D-erythritol from CTP and 2-C-methyl-D-erythritol 4-phosphate (MEP) (IspD), and catalyzes the conversion of 4-diphosphocytidyl-2-C-methyl-D-erythritol 2-phosphate (CDP-ME2P) to 2-C-methyl-D-erythritol 2,4-cyclodiphosphate (ME-CPP) with a corresponding release of cytidine 5-monophosphate (CMP) (IspF).
Domains: IspD (PF01128), YgbB (PF02542)

Pathways:
Biosynthesis of secondary metabolites (map01110); isopentenyl diphosphate biosynthesis via DXP pathway; Terpenoid backbone biosynthesis (map00900)

Associated metabolites:
2-C-Methyl-D-erythritol

Gene Ontology:
Biological process: terpenoid biosynthetic process; isopentenyl diphosphate biosynthetic process, methylerythritol 4-phosphate pathway
Molecular function: metal ion binding; 2-C-methyl-D-erythritol 4-phosphate cytidylyltransferase activity; 2-C-methyl-D-erythritol 2,4-cyclodiphosphate synthase activity